CMTM2
Organism: Homo sapiens
Protein name: CKLF-like MARVEL transmembrane domain-containing protein 2

Receptors in cell-cell communication lists:
1. AR (Androgen receptor): listed by NicheNet v1; predicted